MNXR103663: RE2384

Reaction: S-adenosyl-L-homocysteine + H(+) + (R)-1,2-dimethyl-5,6-dihydroxy-tetrahydroisoquinoline = S-adenosyl-L-methionine + (S)-salsolinol
Mass and charge balanced.
Compounds:
- S-adenosyl-L-homocysteine (MNXM1102167; chebi:57856), C14H20N6O5S, charge 0, SMILES NC1=NC=NC2=C1N=CN2[C@@H]1O[C@H](CSCC[C@H]([NH3+])C(=O)[O-])[C@@H](O)[C@H]1O
- H(+) (MNXM1; mnx:PROTON), H, charge 1, SMILES [H+]
- (R)-1,2-dimethyl-5,6-dihydroxy-tetrahydroisoquinoline (MNXM31535; chebi:179254), C11H15NO2, charge 0, SMILES C[C@@H]1C2=C(CCN1C)C(O)=C(O)C=C2
- S-adenosyl-L-methionine (MNXM1363767; chebi:59789), C15H23N6O5S, charge 1, SMILES C[S+](CC[C@H]([NH3+])C(=O)[O-])C[C@H]1O[C@@H](N2C=NC3=C2N=CN=C3N)[C@H](O)[C@@H]1O
- (S)-salsolinol (MNXM9366; chebi:113), C10H13NO2, charge 0, SMILES C[C@@H]1NCCC2=C1C=C(O)C(O)=C2

The same reaction in each source database:
- BiGG RE2384C (RE2384): S-Adenosyl-L-homocysteine + H+ + (R)-1,2-dimethyl-5,6-dihydroxy-tetrahydroisoquinoline = S-Adenosyl-L-methionine + (-)-Salsolinol
- VMH RE2384C: S-Adenosyl-L-methionine + (-)-Salsolinol => h + S-Adenosyl-L-homocysteine + (R)-1,2-dimethyl-5,6-dihydroxy-tetrahydroisoquinoline
